A drug

[Properties]
Formula: C18H23N2S. Cl
Exact mass: 334.1270
Mol weight: 334.91

[Efficacy]
Antiallergic, Bronchodilator

Name of this drug: Thiazinamium chloride (USAN)
KEGG drug D06107

[Classification]
Anatomical Therapeutic Chemical (ATC) classification > R RESPIRATORY SYSTEM > R06 ANTIHISTAMINES FOR SYSTEMIC USE > R06A ANTIHISTAMINES FOR SYSTEMIC USE > R06AD Phenothiazine derivatives > R06AD06 Thiazinam

[Comment]
Phenothiazine derivative
ATC code: R06AD06

[Cross-references]
CAS: 4320-13-2
PubChem: 47207765
LigandBox: D06107
J-GLOBAL: J244.690A
